LGR5+LRP6
Organism: Homo sapiens
Identifier: complex of O75473_O75581

Regulation collected from pathway and interaction resources:
1. RSPO4 (R-spondin-4) acts on LGR5+LRP6 [Cellinker; PMID 21727895]

Intercellular roles and location: cell surface, plasma membrane, receptor, transmembrane